MNXR169289: reaction in the MetaNetX namespace

Reaction: (5Z,8Z,11Z,14Z)-eicosatetraenoate (MNXM1107770) + O2 (MNXM735438) = 15-hydroperoxy-(5Z,8Z,11Z,13E)-eicosatetraenoate (MNXM730448)
Mass and charge balanced.
Compounds:
- (5Z,8Z,11Z,14Z)-eicosatetraenoate (MNXM1107770; chebi:32395), C20H31O2, charge -1, SMILES CCCCC/C=C\C/C=C\C/C=C\C/C=C\CCCC(=O)[O-]
- O2 (MNXM735438; chebi:15379), O2, charge 0, SMILES O=O
- 15-hydroperoxy-(5Z,8Z,11Z,13E)-eicosatetraenoate (MNXM730448; chebi:90821), C20H31O4, charge -1, SMILES CCCCCC(/C=C/C=C\C/C=C\C/C=C\CCCC(=O)[O-])OO

The same reaction in each source database:
- Rhea 48832: (5Z,8Z,11Z,14Z)-eicosatetraenoate + O2 = 15-hydroperoxy-(5Z,8Z,11Z,13E)-eicosatetraenoate
